Organism: Rhodococcus erythropolis (strain PR4 / NBRC 100887)

Sub-pathway: L-valine from pyruvate
Step 2 of 4: Ketol-acid reductoisomerase (NADP(+)), gene ilvC (RER_23990), UniProt C0ZXM2, EC 1.1.1.86
  (2R)-2,3-dihydroxy-3-methylbutanoate + NADP(+) = (2S)-2-acetolactate + NADPH + H(+) [RHEA:22068]
  (2R,3R)-2,3-dihydroxy-3-methylpentanoate + NADP(+) = (S)-2-ethyl-2-hydroxy-3-oxobutanoate + NADPH + H(+) [RHEA:13493]
  Cofactors: Mg(2+)
  Function: Involved in the biosynthesis of branched-chain amino acids (BCAA). Catalyzes an alkyl-migration followed by a ketol-acid reduction of (S)-2-acetolactate (S2AL) to yield (R)-2,3-dihydroxy-isovalerate. In the isomerase reaction, S2AL is rearranged via a Mg-dependent methyl migration to produce 3-hydroxy-3-methyl-2-ketobutyrate (HMKB). In the reductase reaction, this 2-ketoacid undergoes a metal-dependent reduction by NADPH to yield (R)-2,3-dihydroxy-isovalerate.
  Evidence for the pathway: by sequence model

Pathway: L-valine biosynthesis (amino-acid biosynthesis) in Rhodococcus erythropolis (strain PR4 / NBRC 100887).
